Relations of Homo sapiens CEP164 in Comparative Toxicogenomics Database, through Pathway Commons
Gene-to-gene relations here were derived automatically, often by joining two papers through a shared chemical. They need not mean that one gene acts on the other.

CEP164 has its expression controlled by INS [PMID 28628672].
CEP164 is affected by 3-isobutyl-1-methyl-7H-xanthine [PMID 28628672]; Arsenic [PMID 25304211]; FR900359 [PMID 37730182]; Vitamin E [PMID 19244175]; aflatoxin B1 [PMID 22100608]; aristolochic acid A [PMID 33212167]; benzo[a]pyrene [PMID 21714911]; benzo[a]pyrene diol epoxide I [PMID 20018196]; bisphenol A [PMID 31601247]; bisphenol F [PMID 28628672]; caffeine [PMID 35688186]; cyclosporin A [PMID 20106945]; dexamethasone [PMID 28628672]; indometacin [PMID 28628672]; methylmercury chloride [PMID 28001369]; paracetamol [PMID 29067470, 33387578]; sunitinib [PMID 31533062]; urethane [PMID 28818685].